KCNRG: innate immunity interactions
Curated in InnateDB. Organism: Homo sapiens.

- KCNRG physically associates with KCNRG (physical association). pull down, epithelial cell, embryonic kidney cell line, PMID 16189514; affinity chromatography technology, PMID 16189514; affinity chromatography technology, PMID 19968958